Regulon: HisR regulon
Species: Listeria innocua Clip11262
Database: RegPrecise 3
Biological process: Histidine biosynthesis
Effector: Histidine
Regulator family: TrpR
Regulator locus tag: lin1875
Regulog: HisR - Listeriaceae
Regulator type: Transcription factor
Regulation mode: repressor
Size: 10 genes in 2 operons
Method: comparative genomics reconstruction; positions are relative to the first gene's start codon

Regulated operons:
- hisZ-hisG-hisD-hisB-hisH-hisA-hisF-hisI-hisE. Site: CACTTTAACGTGCTAATATG at -55 (score 6.1). Genes: hisZ (lin0578): ATP phosphoribosyltransferase regulatory subunit (EC 2.4.2.17); hisG (lin0577): ATP phosphoribosyltransferase catalytic subunit (EC 2.4.2.17); hisD (lin0576): Histidinol dehydrogenase (EC 1.1.1.23); hisB (lin0575): Imidazoleglycerol-phosphate dehydratase (EC 4.2.1.19); hisH (lin0574): Imidazole glycerol phosphate synthase amidotransferase subunit (EC 2.4.2.-); hisA (lin0573): Phosphoribosylformimino-5-aminoimidazole carboxamide ribotide isomerase (EC 5.3.1.16); hisF (lin0572): Imidazole glycerol phosphate synthase cyclase subunit (EC 4.1.3.-); hisI (lin0571): Phosphoribosyl-AMP cyclohydrolase (EC 3.5.4.19); hisE (lin0570): Phosphoribosyl-ATP pyrophosphatase (EC 3.6.1.31).
- hisJ. Site: CATATTAGCACGTTAAAGTG at -116 (score 6.1). Genes: hisJ (lin0579): Histidinol-phosphatase (EC 3.1.3.15).
